GamR regulon
Bacillus licheniformis DSM 13, RegPrecise 3

Biological process: Glucosamine utilization
Effector: Glucosamine-6-phosphate
Regulator family: GntR/Others
Regulator locus tag: BLi00336
Regulog: GamR - Bacillales
Regulator type: Transcription factor
Regulation mode: repressor
Size: 7 genes in 3 operons
Method: comparative genomics reconstruction; positions are relative to the first gene's start codon

Regulated operons:
- chiA. Site: AAATTTGTCATAACAAATTT at -300 (score 6.2). Genes: chiA (BLi00338): Chitinase (EC 3.2.1.14).
- gamR-BLi00337. Sites: TAACATGTTATAACAAATTT at -110 (score 5.2); AAATTTGTCCATACATATTT at -96 (score 4.6); ATATTTGTTATAACAAATTG at -82 (score 6.2). Genes: gamR (BLi00336): Predicted transcriptional regulator of glucosamine utilization, GntR family; BLi00337: Predicted chitooligosaccharide deacetylase.
- licH-ywbA-ywbB-ywbC. Sites: CAATTTGTTATAACAAATAT at -99 (score 6.2); AAATATGTATGGACAAATTT at -85 (score 4.6); AAATTTGTTATAACATGTTA at -71 (score 5.2). Genes: licH (BLi00335): Cytoplasmic 6-phospho-beta-glucosidase (EC 3.2.1.86); ywbA (BLi00334): PTS system, predicted N-acetylglucosamine oligosaccharide-specific IIC component (EC 2.7.1.69); ywbB (BLi00333): PTS system, predicted N-acetylglucosamine oligosaccharide-specific IIA component (EC 2.7.1.69); ywbC (BLi00332): PTS system, predicted predicted N-acetylglucosamine oligosaccharide-specific IIB component (EC 2.7.1.69).
